MNXR164286: reaction in the MetaNetX namespace

Reaction: an [RBR-type E3 ubiquitin transferase]-L-cysteine + H(+) + N6-monoubiquitinyl-[protein]-L-lysine = an [RBR-type E3 ubiquitin transferase]-S-ubiquitinyl-L-cysteine + a [protein]-L-lysine
Mass and charge balanced.
Compounds:
- an [RBR-type E3 ubiquitin transferase]-L-cysteine (MNXM1089815; metacycM:RBR-Ubiquitin-carrier-protein-E3-L-cys), C3H5NOS*2, charge 0, SMILES [*]N[C@@H](CS)C([*])=O
- H(+) (MNXM1; mnx:PROTON), H, charge 1, SMILES [H+]
- N6-monoubiquitinyl-[protein]-L-lysine (MNXM6407; chebi:134522), C8H14N3O2*3, charge 0, SMILES [*]NCC(=O)NCCCC[C@H](N[*])C([*])=O
- an [RBR-type E3 ubiquitin transferase]-S-ubiquitinyl-L-cysteine (MNXM1089823; metacycM:S-ubiquitinyl-UCP-RBR-E3-L-cysteine), C5H7N2O2S*3, charge 0, SMILES [*]NCC(=O)SC[C@H](N[*])C([*])=O
- a [protein]-L-lysine (MNXM729235; metacycM:Protein-L-lysine), C6H13N2O*2, charge 1, SMILES [*]N[C@@H](CCCC[NH3+])C([*])=O

The same reaction in each source database:
- MetaCyc RXN-19354: an [RBR-type E3 ubiquitin transferase]-S-ubiquitinyl-L-cysteine + a [protein]-L-lysine => an [RBR-type E3 ubiquitin transferase]-L-cysteine + a [protein]-N6-monoubiquitinyl-L-lysine + H+
